CYTH1 (cytohesin 1)
Signalling relations curated in SPIKE. Organism: Homo sapiens.

Interacts with: ITGB2 [PMID 17321526]; CYTIP (Y2H) [PMID 11867758, 17145710]